Doxorubicin (part 1 of 10)
Mus musculus, Comparative Toxicogenomics Database, MeSH D004317

Doxorubicin results in decreased expression of mRNA:
- Abca4, Abca8a, Abhd8, Abracl, Abtb3, Actb, Actc1, Actc1dt, Actg1, Adam11, Adamtsl3, Adcy7, Adgre1, Afg1l, Afmid, Agxt, Ahrr, Akap12, Akap5, Akr1c14, Akr1c19, Alas1, Aldh18a1, Aldh1a2, Alpl, Alx4, Ampd2, Angptl2, Ank, Ankrd40, Ankrd6, Ano4, Aoah, Apln, Apol11b, Aqp4, Aqp9, Arhgap18, Arhgap30, Arhgdib, Arhgef15, Arhgef19, Arhgef7, Armcx1, Armcx2, Armcx4, Arsk, Asap3, Aspa, Asph, Asphd2, Aspm, Aspn, Atf5, Atp10a, Atp6v0e2, Atpaf1, B3gnt9, Bace2, Bak1, Basp1, Batf2, Bche, Bcl11b, Bcl2a1a, Bcl6b, Bcl7c, Bcs1l, Bhlhe40, Blk, Blnk, Bmper, Bmpr1a, Bpgm, Bst2, Btk, Btla, C1qa, C1qb, C1qc, C1qtnf2, C1qtnf7, C3ar1, C86345, Cacna1g, Cacnb2, Cacng8, Cadm4, Calhm6, Camk1d, Camp, Ca2, Ca7, Ca8, Casp1, Casq2, Cbr2, Cc2d2a, Ccbe1, Ccdc146, Ccdc69, Ccdc85b, Ccl12, Ccl2, Ccl21a, Ccl7, Ccl8, Ccna2, Ccnb2, Ccnd1, Ccr2, Ccr5, Cd180, Cd200, Cd248, Cd274, Cd276, Cd300ld, Cd34, Cd48, Cd52, Cd55, Cd68, Cd72, Cd79b, Cd83, Cd86, Cd99, Cdc42ep2, Cdc6, Cdca4, Cdh13, Cdkn3, Cdr2, Cebpa, Celsr1, Cenpa, Cep128, Cfl1, Cfp, Cgrrf1, Chat, Ciart, Ciita, Cited4, Ckb, Ckm, Cks1b, Cks2, Clasp1 (PMID 39631538)
- Clec4a2, Clec4a3, Clec4b1, Clec4n, Clec7a, Cmc2, Cmpk2, Cmss1, Cmtm3, Col14a1, Col1a1, Col1a2, Col5a1, Col5a2, Col6a1, Col6a2, Col6a3, Col8a1, Coq10b, Coro1a, Cpap, Cpn2, Cpxm1, Crhr2, Crip1, Crlf2, Crtap, Cryba4, Csf1, Csf1r, Csn3, Cst12, Cstf2, Ctdnep1, Ctsc, Ctse, Ctss, Cuzd1, Cx3cr1, Cxcl5, Cxxc5, Cyba, Cybb, Cygb, D7Wsu130e, Daam1, Dab2, Dact1, Dact3, Dbp, Dcakd, Dclk1, Ddah1, Ddah2, Ddr2, Ddx60, Def6, Dera, Deup1, Dipk1a, Dipk1b, Dll4, Dnai1, Dnm1, Doc2g, Dock10, Dock2, Dppa5a, Dpt, Dpysl4, Dusp10, Dut, Dysf, E2f2, Ecm2, Eef1akmt1, Eepd1, Efemp2, Efhc2, Efhd1, Efnb3, Efr3b, Egflam, Egln3, Eif2ak2, Elovl6, Emilin2, Emp1, Emp3, Endou, Eno3, Enpep, Entpd5, Epb41l4a, Epha7, Ephb3, Eprn, Epsti1, Ermap, Esr1, Ets1, Evi2, Evi2a, Extl2, F13a1, Fam114a1, Fam117a, Fam131a, Fam171b, Fam53b, Fam78a, Fam81a, Fap, Fblim1, Fbn1, Fbxl8, Fcer1g, Fcna, Fermt3, Fez2, Fgf16, Fitm1, Fkbp1b, Fkbp4, Flt3l, Fn1, Fndc1, Folr2, Frem2, Frmd4a, Fscn1, Fstl1, Fuca2, Fxyd2, Gale, Gamt, Gas2, Gas7, Gask1b, Gatm, Gbp2, Gbp3, Gbp7, Gfra1, Ghr, Gimap4, Gimap6, Gimap9, Gja3, Glb1 (PMID 39631538)
- Glrx, Gmfg-ps, Gmpr, Gna14, Gnb4, Gng10, Gng11, Gpc6, Gpm6b, Gpr153, Gpr183, Gpsm1, Gpsm3, Grb14, Grhl2, Gsg1l, Gstcd, Gstt1, Gucy1a2, Guf1, Gxylt2, Gypa, Gzmb, H19, H2ac4, H2-DMb1, H2-M3, Hacd1, Has3, Hbb-b1, Hccs, Hck, Hdhd3, Heyl, Hhex, Hic1, Higd1b, Hlf, Hmcn1, Homer2, Hopx, Hpgds, Hs3st1, Hsd17b7, Hspa12a, Hspb3, Htra1, Htra4, Ifi203-ps, Ifi209, Ifi213, Ifi27, Ifi27l2a, Ifi30, Ifi44, Ifit1, Ifit3, Igdcc4, Igfbp7, Ighm, Igh-VJ558, Igk-V1, Igk-V28, Iglc1, Iglc3, Igsf1, Igtp, Ikzf1, Il15, Il17d, Il18bp, Il2rg, Inka1, Inppl1, Ints2, Intu, Iqsec2, Irag2, Irf7, Irf8, Irf9, Irgm1, Irgm2, Isg20, Islr, Itga4, Itga6, Itga8, Itga9, Itgb2, Itih5, Itm2a, Itpkb, Jam3, Jarid2, Jchain, Jph2, Jpt2, Kcnd2, Kcnh2, Kcnj3, Kcnk2, Kcnn2, Kcnq1, Kctd12, Kctd12b, Kctd17, Kctd8, Kdelr3, Kit, Sco1, Klhdc8a, Klra3, Kpna2, Krt222, Ky, Lacc1, Lair1, Lama4, Lamb3, Lbh, Lcp1, Lect2, Lefty1, Lepr, Lgals1, Lgals3bp, Lgals9, Lgi3, Lhb, Limd2, Lingo3, Lipt2, Lmnb2, Lmo2, Lmod3, Lonrf1, Loxl1, Lpar3, Lpar4, Lpxn, Lrat, Lratd2, Lrrc17, Lrrc27, Lrrc3b, Lrrc4b, Lrrc4c, Lrrn4cl, Lsm3, Lst1 (PMID 39631538)
- Ltb, Ltbp1, Ltbp4, Lum, Lurap1l, Lxn, Ly86, Ly96, Lyl1, Lynx1, Lypd2, Lyrm9, Lyz1, Lyz2, Magi3, Mall, Man1c1, Man2a2, Mansc1, Map2k6, Map7d1, Mapk8ip1, Mapkapk3, Mapre2, Marcks, Marcksl1, Mcm5, Mcub, Mdga1, Memo1, Meox1, Meox2, Metrn, Metrnl, Mettl24, Mfap3l, Mfhas1, Mgarp, Mgat5, Mgat5b, Mgl2, Mid1ip1, Misp3, Mlf1, Mmp15, Mov10l1, Mpeg1, Mpp1, Mpped2, Mrpl19, Mrpl49, Mrps22, Ms4a1, Ms4a4b, Ms4a7, Mtg1, Mthfd1l, Mtss1, Mxra7, Myct1, Myoc, Myof, Myorg, Naaa, Naalad2, Ncf4, Nckap5, Ncs1, Ndn, Nebl, Negr1, Nepn, Nes, Nfic, Ngf, Nherf4, Nhsl1, Nicol1, Nipa1, Nkain1, Nmb, Npl, Nr1d1, Nr1d2, Nr3c2, Nrarp, Nrk, Nrp1, Nrp2, Nrros, Ntm, Ntn4, Nts, Ntsr2, Nudt16l1, Nudt3, Nudt5, Nup42, Nusap1, Oaf, Oas1a, Oasl2, Ogn, Olfml3, Paqr7, Paqr9, Parp10, Parp3, Pbk, Pcdh12, Pcdh18, Pcdh19, Pcdhb17, Pcolce, Pcolce2, Pcp4, Pcsk6, Pde3b, Pde4a, Pde4b, Pde4d, Pde8b, Pdgfa, Pdgfc, Pdgfrl, Pdlim7, Pdp1, Pdss1, Pdxk, Per3, Perm1, Pfkfb4, Pgam2, Pgap2, Pglyrp2, Phactr3, Phlda1, Phldb2, Phyhip, Pi16, Pik3ap1, Pilrb1, Pirt, Pla2g2d, Pla2g4a, Plac9, Plat, Pld4, Plekha6, Plekhh1 (PMID 39631538)
- Plpp7, Pltp, Plxna1, Plxnc1, Plxnd1, Pm20d1, Pnlip, Podxl, Pola1, Pola2, Pole4, Popdc2, Ppargc1b, Ppat, Ppfia2, Ppic, Ppil1, Ppm1f, Ppm1j, Ppp1r14b, Ppp1r3e, Prdm1, Prkab1, Prrg1, Prrx1, Psme2, Ptchd1, Ptges3l, Ptgfr, Ptgir, Ptgis, Ptgr1, Ptgr3, Ptpn18, Ptprc, Pwwp3b, Pxdn, Pxylp1, Pycard, Qpct, Rab17, Rab3a, Rac2, Ralgapa2, Ralgps2, Ramp1, Rasgrp3, Rbck1, Rcan3, Rcn3, Rcor2, Rdh5, Reep1, Reps2, Rfc3, Rgs10, Rgs6, Rhbdl1, Rian, Ripor2, Rmi2, Rnase6, Rnf150, Rnf207, Rnls, Rpa3, Rps4l, Rsad2, Rtn1, Rtp4, Rundc3b, S100a4, S100a6, S1pr3, Sacs, Scd2, Scd3, Scn5a, Scrn1, Scube2, Sdc3, Sdhaf4, Sdr39u1, Sema3c, Serpina9, Serpinf1, Sertad4, Sez6l2, Sfrp1, Sh2d4a, Sh3bgr, Sh3glb2, Shb, Shcbp1, Shox2, Shtn1, Sigmar1, Sinhcaf, Sipa1, Sipa1l2, Sirpa, Slamf1, Slamf9, Slc16a1, Slc22a3, Slc25a13, Slc25a37, Slc26a6, Slc28a2b, Slc29a2, Slc35g1, Slc36a2, Slc38a3, Slc46a1, Slc4a1, Slc5a7, Slc6a3, Slc6a6, Slc8a1, Slc9a9, Smco4, Smim3, Smim5, Smoc2, Smpdl3b, Smtn, Snai3, Sobp, Sorcs2, Sparc, Specc1, Spib, Spink4, Srl, Srpk2, Srprb, Srpx2, Sspn, Sstr4, St3gal4, Stab1, Stat1, Stk39, Ston2, Stum, Stxbp1, Sulf2, Sybu, Synj2, Syt7 (PMID 39631538)
- Tafa3, Tagln2, Tcap, Tceal8, Tecr, Tent5c, Tet1, Tfpi2, Tgfb1, Tgfb3, Themis2, Thy1, Tiam1, Timd4, Timm22, Tlcd2, Tlr1, Tm4sf1, Tmed1, Tmem106a, Tmem108, Tmem141, Tmem25, Tmem254, Tmem35a, Tmem45a, Tmem65, Tmem86a, Tmlhe, Tmod4, Tmprss13, Tmsb4x, Tmtc2, Tmtc4, Tmx1, Tmx2, Tnfsf12, Tnnt1, Tnxb, Tomm40l, Tpgs2, Tpm4, Traf3, Trib2, Trim13, Trim30d, Trim37, Trim5, Trpc3, Tsc22d4, Tsfm, Tspan12, Tspan13, Tspan15, Tspan6, Tspyl3, Ttc36, Ttc9, Ttll1, Ttyh2, Ttyh3, Tuba1a, Tuba4a, Tyrobp, Uba7, Ube2c, Ube2l6, Unc93b1, Usp18, Vash1, Vasp, Vav3, Vcam1, Vcan, Vsig4, Vsir, Vtn, Was, Wdr82, Wfdc17, Wfdc18, Wif1, Wipf1, Wnk1, Wnt7a, Wrap53, Xaf1, Xlr3a, Zbp1, Zbtb26, Zbtb7c, Zc4h2, Zfp13, Zfp296, Zfp39, Zfp428, Zfp763, Zfp799, Zik1 (PMID 39631538)
- Acaa2, Acad8, Acadl, Acadm, Acads, Acadvl, Acot2, Acsl1, Acsl3, Acss1, Afg3l2, Ak3, Aldh4a1, Aldh6a1, Apool, Atp5f1a, Atp5f1b, Atp5pb, Atp5pf, mt-Atp8, Atpaf2, Auh, Bad, Bcat2, Bckdhb, Bphl, Cars2, Cds2, Coq4, Coq5, Coq8a, mt-Co3, Cox5a, Cox6a2, Cox6c, Cox7b, Cpt1b, Cpt2, Crat, Cs, Cycs, D2hgdh, Dapk1, Dbt, Decr1, Dffb, Dguok, Dhodh, Dlat, Dlst, Dmac2l, Dnaja3, Dnajc19, Ech1, Echs1, Eci1, Eci2, Ehhadh, Epas1, Etfa, Etfdh, Fech, Fh1, Gcat, Gcdh, Ghitm, Gpam, Gstk1, Gstm6, Gstm7, Hadh, Hadha, Hadhb, Hk2, Hmgcl, Hmgcs2, Hsd17b10, Hsd17b4, Hsdl2, Hspd1, Hspe1, Iars2, Idh2, Idh3a, Idh3b, Idh3g, Immp2l, Inpp5e, Ivd, Kif1b, Lactb, Maob, Mcat, Mccc2, Mlycd, Mmab, Mmut, Mpc2, Mrm1, Mrpl3, Mrpl50, Mrps33, Msrb2, Mtch2, Mterf2, Mtfp1, Mto1, Mtx2, Mul1, Nadk2, Ndufa2, Ndufa3, Ndufa8, Ndufa9, Ndufab1, Ndufaf2, Ndufb4, Ndufb5, Ndufb7, Ndufc2, Ndufs1, Ndufs2, Ndufs6, Ndufv2, Ogdh, Oxa1l, Oxct1, Oxsm, Pcca, Pccb, Pdcd2l, Pdcd4, Pdcd6, Pdhx, Pdk1, Ppif, Ppm1k, Sdhb, Sdhc, Sh3glb1, Slc25a26, Slc25a3, Slc25a34, Slc25a38, Slc25a42, Slc25a47, Sod2, Sucla2, Suclg1, Suclg2 (PMID 26873546)
- Surf1, Tamm41, Timm17b, Timm21, Ucp3, Uqcr10, Uqcrc1, Uqcrfs1, Uqcrq, Vdac1, Vdac2, Yars2 (PMID 26873546)
- Aif1, Angpt1, Asb10, Asb2, Cadm1, Cd24a, Cd74, Cenpf, Fhl2, Igf1, Klhl30, Lsp1, Mkrn1, Nckap1l, Ndrg4, Ndufb2, Ndufs4, Ndufs8, Nqo2, Nr3c1, Pea15a, Pf4, Pkia, Prkcb, Psmb10, Psmb8, Psmb9, Psme1, Scin, Sfrp2, Sh3kbp1, Slit2, Snca, Tnfaip8, Tnfsf10, Top2a, Trim21, Trim7, Trmt5, Ung, Wnt5a (PMID 25896364)
- Adam4, Alas2, Bank1, Brip1os, Carnmt1, Clec12a, Cmah, Colec11, Cxcl9, Cxcr4, Fcrl2, H2-Ab1, H2bc21, H2-DMa, H2-Eb1, Itgb6, Itgbl1, Lgi1, Lilra5, Mrgprh, Ndufaf5, Nrep, Or51e1, P2ry14, Paqr4, Ppbp, Prss55, Rgs4, Rgs7, Slc18b1, St8sia4, Stmn1, Tmem267, Zfp27 (PMID 28608983)
- Ankrd33b, Brd2, Cotl1, Cyp4a12a, Dag1, Ddx6, Fhip2a, Gatad2b, Golga4, Herpud1, Macroh2a1, Mafg, Nit1, Palld, Prpf19, Ptp4a2, Ptpn21, Ptprd, Pum1, Purb, Rest, Rgl1, Rmdn3, Slc25a44, St3gal3, Ugcg, Zbtb20, Zfp292 (PMID 19277126)
- Acot1, Adra1d, Ano10, Atp2a1, Atp2a2, Ccnjl, Cilp2, Clcn1, Cpne5, G0s2, Gzmm, H2-Ea, Kbtbd13, Mylk4, Nle1, Prr33, Retnla, Rtn4r, Ryr2, Sbk2, Selenbp2, Siglech (PMID 36227756)
- Acta1, Ash1l, Bdh1, Bgn, Dusp8, Fndc5, H2-Aa, Hsph1, Ift20, Nexn, Nfib, Pkn2, Postn, Ppp1r14c, Prkab2, Sox4, Spp1, Uba5, Ubxn2a, Wipi1, Zfp612 (PMID 17888722)
- Atf3, Col4a3, Col4a4, Dnajb1, Fmo5, Gusb, Hba-a1, Hbb-b2, Hbegf, Hsd3b2, Hspa1a, Hspa1b, Lama3, Lamc3, Matn2, Mmp2, Mmp9, Nab2, Odc1, Pzp2, Timp2 (PMID 15033991)
- Aifm1, Ak4, Ca3, Ccng1, Col15a1, Col3a1, Csnk2a2, Dhx30, Gja1, Lmo4, Mcm6, Pdcd11, Pln, Psmd7, Traf4, Vim, Zfpm1 (PMID 16243910)
- Aplnr, Ccnd2, Cyp1a1, Dusp6, Fabp5, Fabp7, Gbp6, Ifngr2, Pla2g5, Ppm1a (PMID 21040762)
- Ext1, Fmod, Gpc1, Gpc4, Hmmr, Hs2st1, Hyal2, Nphs2 (PMID 19073829)
- Aldob, Inmt, Pfkfb1, Ppl, Tfam, Tmem150c (PMID 31768571)
- Atr, Cdk1, Chek1, Chek2, Hif1a, Trp53 (PMID 29653124)
- mt-Atp6, Pdk4, Slc2a1, Slc2a4 (PMID 34296331)
- Ankrd1, Nppa, Nppb (PMID 17531194)
- Bag1, Bax, Casp2 (PMID 16439991)
- Cat, Gpx1, Prdx1 (PMID 34713381)
- Cd36, Cpt1a, Sirt6 (PMID 38395252)
- Gclc, Gclm, Nqo1 (PMID 37499777)
- Gpx4, Slc11a2, Slc7a11 (PMID 35667395)
- Arg1, Mrc1 (PMID 32068018)
- Il10, Il1a (PMID 38244039)
- Nfe2l2, Ucp2 (PMID 29061315)
- Psmb2, Psmb5 (PMID 27155237)
- Adh1 (PMID 39914624)
- Bcl2 (PMID 29481770)
- mt-Co2 (PMID 9952311)
- Fth1 (PMID 38573338)
- Gadd45a (PMID 22712078)
- Gata4 (PMID 17974986)
- Hmox1 (PMID 21443895)
- Il6 (PMID 12698271)
- Mir150 (PMID 25448438)
- Nos3 (PMID 31158416)
- Sirt4 (PMID 35134463)
- Sod3 (PMID 26822305)
- Stat3 (PMID 10618415)
- Tfrc (PMID 16770644)
- Tnf (PMID 18523641)

Doxorubicin results in increased expression of mRNA:
- Aasdh, Abca5, Abcb1b, Abcc4, Abcf3, Abcg2, Abhd18, Abhd6, Acacb, Acad12, Acer2, Acot1, Acot2, Acox1, Acsm5, Acss1, Actr8, Adamts1, Adgrf5, Adgrg1, Adgrg3, Adgrl4, Adh1, Adipoq, Adm, Agfg2, Ahcy, Airn, Akap8l, Aldh2, Alg1, Als2cl, Amotl2, Amph, Amy1, Angptl4, Anxa4, Aox1, Arhgap20, Arhgef10, Arid5b, Arl4a, Arl4d, Dcph1, Arrdc2, Ascc2, Asrgl1, Atf7ip, Atg101, Atg13, Atosa, Atp13a3, Atp7a, Aup1, Bbof1, Bbs2, Bclaf3, Bex1, Birc2, Bmal1, Bmp6, Btbd7, Btg3, Btnl9, Bzw2, C4a, C77097, C79242, C80258, Calhm5, Camk2n1, Ca4, Carmil1, Catsper2, Cbx7, Ccdc107, Ccdc181, Ccdc62, Ccng2, Ccnt2, Ccpg1, Cd2ap, Cd44, Cdc37l1, Cdc45, Cdkl1, Cdo1, Cebpz, Cep85, Cfap96, Cfh, Chka, Chkb, Chmp4c, Cidea, Cirsr, Clec2d, Clic5, Clip1, Clk1, Clk4, Clock, Cmip, Cnksr3, Cog1, Comt, Cpeb1, Creb5, Crebrf, Csdc2, Ctnnal1, Cutc, Cyp27a1, Cyp2d22, D15Wsu126e, D19Ertd409e, D1Ertd75e, D2Ertd612e, D5Ertd798e, D5Wsu152e, D7Ertd183e, D9Ertd256e, D9Ertd306e, Dcxr, Ddb2, Ddi2, Ddrgk1, Ddx27, Ddx5, Ddx52, Dennd6b, Dep1, Depp1, Det1, Dgka, Dhdh, Dhx32, Dhx36, Dhx40, Diaph2, Dleu2, Dmtf1, Dnajc3, Dnase1l2, Dnm3, Dnm3os, Doc2b, Dpm1, Dpyd, Dtx4 (PMID 39631538)
- Dus3l, Dusp18, Dync1li1, Dync2i2, E4f1, Eapp, Ednra, Egfbp2, Ehd1, Eif1a, Eif3a, Eif3c, Eif3g, Eif4ebp1, Ell, Ell2, Elmod3, Eprs1, Errfi1, Etfbkmt, Etv5, Exosc1, Ezh1, Fam110d, Fam117b, Fancl, Fgf6, Filip1, Fip1l1, Fmo2, Fmo5, Fosl2, Fpgt, Fry, Fsaf1, Ftsj3, Gabarapl1, Gabrr2, Galnt15, Ganc, Gata2, Gclm, Gcnt1, Gcnt2, Gdap10, Gfod1, Glul, Gnl2, Gnmt, Golga2, Golga3, Golgb1, Gpd1, Gpihbp1, Gpr160, Gprasp1, Gsto2, H1f2, H2ac18, H2ac19, H2aj, H3c7, H3f3b, H4c1, Harbi1, Hbegf, Hebp1, Heg1, Helz2, Hemk1, Herpud1, Hip1, Hmgcs2, Hook2, Hrct1, Hsd11b1, Hsd17b11, Hspa1a, Hspa1l, Htatip2, Ier3, Ifi204, Ifrd1, Ift74, Igf2bp2, Il18r1, Il4ra, Impact, Inf2, Inmt, Insyn2a, Ints3, Irs2, Isyna1, Itgb5, Itih4, Itpk1, Itpkc, Itpr2, Itprip, Itsn2, Jade2, Jph1, Kank3, Kat8, Kcnq1ot1, Kidins220, Kiz, Klf15, Klf4, Klf5, Klhdc2, Klhl22, Kmt2a, Krt80, Lamc2, Lancl3, Las1l, Lbp, Lgals4, Limd1, Lipe, Litaf, Lncpint, Lonrf3, Lpcat3, Lrch1, Lrg1, Lrif1, Lrrc51, Lrrc58, Lrrc8a, Lrrc8c, Lrrtm2, Lyar, Mafk, Malt1, Map7, Mapk1ip1, Marf1, Mbd1, Mcf2l, Mcm3ap, Mcph1, Saxo6, Mdm4, Med9os, Mertk, Mgst1, Mia3 (PMID 39631538)
- Mical1, Midn, Mir17hg, Mknk2, Mllt3, Mlycd, Mmp14, Mmrn1, Mocos, Mospd1, Mphosph10, Msantd2, Msh2, Mtmr14, Mtor, Mustn1, Mxd4, Mxi1, Myh14, Myot, Myrip, N4bp2l1, Nadk2, Nampt, Napepld, Nde1, Ndrg2, Nfil3, Nfkbia, Nfx1, Ninj1, Nipbl, Nmral1, Notch4, Npas2, Npc1, Nr1h3, Nub1, Odf2, Ofd1, Oga, Omd, Otulin, Ovgp1, Pabpn1, Pald1, Pawr, Paxbp1, Pbld1, Pbxip1, Pcmtd2, Pcnt, Pde2a, Pde3a, Pde7a, Pdlim3, Pdpk1, Pex16, Pfas, Pierce2, Piga, Pim3, Pir, Pkib, Pkp2, Pkp4, Pla2g12a, Pld1, Plekhg1, Plin2, Plin3, Plin4, Plin5, Plscr2, Pmm1, Pnisr, Pnpla2, Pnpla7, Pnrc1, Poln, Polr1has, Ppfibp1, Ppip5k1, Ppip5k2, Ppm1e, Ppp1r12c, Ppp1r15a, Ppwd1, Prg4, Prkd1, Prodh, Prom1, Proser2, Prpf39, Prpf6, Prrc2c, Psat1, Psmc1, Psmd11, Psmd4, Psmd7, Ptbp2, Ptgds, Pth1r, Ptp4a3, Ptpn11, Rab11fip2, Rab12, Rab27a, Rad52, Rai14, Rai2, Ranbp9, Raph1, Rasa2, Rasal2, Rasl2-9, Rassf4, Rbm39, Rbm48, Rc3h1, Rcan1, RCD6, Reln, Retsat, Rexo5, Rfxank, Rgs17, Rhou, Rin3, Rnase1, Rnf114, Rnf125, Rnpc3, Rorc, Rpap3, Rpf1, Rpgr, Rprd2, Rrp12, Rsrp1, S1pr1, Saraf, Sart1, Sbds, Sbno2, Scn3a, Scn7a, Scx, Sdcbp2 (PMID 39631538)
- Sdk2, Sec23ip, Sec63, Selenbp1, Sema3g, Sema5a, Serinc1, Serpina3c, Serpina3m, Serpinb6b, Sesn1, Sfxn4, Sgf29, Sgk1, Sgms1, Sgms1os1, Sgtb, Sh3rf2, Sik3, Slc12a2, Slc16a6, Slc19a3, Slc20a1, Slc25a27, Slc25a28, Slc25a34, Slc25a36, Slc27a1, Slc2a3, Slc35f5, Slc39a6, Slc39a8, Slc3a2, Slc43a2, Slc43a3, Slco3a1, Slit3, Smad7, Smarca1, Smarca2, Smc5, Snhg12, Snhg14, Snhg5, Snrnp35, Snrnp48, Snta1, Son, Sox17, Spata24, Spock2, Srrm1, Srrm2, Srsf5, Srsf7, St7l, Stat3, Stmn1, Strbp, Stx3, Sugp1, Sult1a1, Supt5, Susd6, Syk, Syn2, Synpo, Tacc2, Tango2, Tax1bp1, Tbc1d15, Tbc1d17, Tbc1d23, Tbc1d4, Tcf23, Tcta, Tecrl, Tent5a, Tfcp2l1, Thbs2, Thumpd3, Tigar, Timp4, Tinagl1, Tmbim1, Tmem144, Tmem38b, Tmem50a, Tmem71, Tmf1, Tmtc1, Tnik, Tnks, Tnrc6a, Tns2, Tpr, Trafd1, Trim23, Trim39, Trim54, Trim63, Trim68, Trmt10a, Trnt1, Tspyl1, Tspyl2, Tspyl4, Ttc12, Ttc14, Ttc39c, Ttr, Txlng, Txnip, Ubr2, Uck2, Unc119b, Uqcc5, Usp15, Uvssa, Vldlr, Vps16, Vsig2, Wdr45, Wdr75, Wipf3, Xbp1, Xirp1, Ydjc, Ypel3, Zbed5-ps, Zbtb11, Zc3h7a, Zcchc7, Zer1, Zfand1, Zfand4, Zfp189, Zfp263, Zfp346, Zfp36, Zfp445, Zfp51, Zfp52, Zfp775, Zfp788, Zfp945, Zfp950, Zmat1, Zmym5, Zpr1 (PMID 39631538)
- Zranb3, Zrsr2-ps1, Zscan26, Zw10 (PMID 39631538)
- Abhd11os, Adamts8, Ankrd2, Ankrd45, Anks1b, Ano3, Apln, Arhgef4, Arid5a, Atf3, Aurkb, B3galt2, Baalc, Birc5, Ccl12, Ccl7, Ccl8, Ccnb1, Ccr2, Cdc20, Cdc25b, Cdh1, Cdk1, Cenpe, Ch25h, Chac1, Chi3l1, Cip2a, Ckap2l, Clca3a2, Clec11a, Clec4n, Clec5a, Cnksr1, Cntnap2, Coch, Col10a1, Col22a1, Col9a2, Cps1, Cxcl1, Cxcl10, Cxcr6, Cyp2f2, D17H6S56E-5, Dcc, Ddias, Dnah10, Dnah9, Dok5, Dusp26, Eda2r, Edn3, Egr2, Egr3, Enkur, Ereg, Espl1, Etv4, Fabp6, Foxm1, Galnt13, Glp2r, Gpr35, Gtse1, Hc, Hectd2os, Hmmr, Hpse, Hydin, Igfn1, Isg15, Kcnq2, Kcnq5, Kif11, Kif4, Knl1, Kntc1, Ksr2, Lgals3, Lman1l, Loxl4, Lrp8, Ltf, Marco, Masp1, Meox1, Mfap5, Mis18bp1, Mpz, Ms4a4b, Ms4a4c, Ms4a6d, Muc5b, Mybl1, Mybpc2, Myc, Myh3, Myh8, Neat1, Neb, Nlrc3, Nrgn, Nrxn3, Nt5e, Nusap1, Otud1, Pabir2, Phf11b, Phlda3, Pilra, Pimreg, Pisd-ps1, Plcxd2, Pnlip, Postn, Prc1, Prrg4, Psrc1, Ptgs2, Ptx3, Pvt1, Rab15, Rad54l, Rasd1, Reg3g, Resf1, Sapcd2, Scgb1a1, Scgb3a2, Scn8a, Sec14l3, Serpina3i, Serpinb1c, Shisa4, Slc43a1, Slc4a1, Socs3, Spc25, Sphk1, Sprr1a, St14, St8sia1, Stat4, Sycp2, Syndig1, Syt12, Tbx15, Tdrkh, Tent5b (PMID 36227756)
- Tgfb2, Thbs4, Tlr4, Tmem63c, Tnfrsf11b, Tnnt3, Tpx2, Uchl1, Unc79, Xkr5, Zfp268 (PMID 36227756)
- Actl6a, Adam22, Adamts15, Agtpbp1, Asb11, Bclaf1, Calr3, Cblb, Ccn1, Ccnd3, Ccnl1, Ccnl2, Ccny, Cd68, Cdk5rap1, Cebpb, Clpx, Cntrl, Corin, Crbn, Ctnna1, Ctse, Ddit4, Dnajc1, Dpep1, Egfr, Enc1, Fbxl3, Fbxo31, Fbxo32, Fgfr3, Fkbp5, Foxo3, Gadd45b, Glb1, Gnai1, Grk5, Hecw2, Herc1, Hipk1, Hsp90aa1, Igf1r, Il6ra, Jmy, Klhl2, Klhl24, Klhl7, Mcm7, Mylip, Nedd4l, Nisch, Nktr, Nox4, Ntn1, Ogt, Parp4, Pcgf5, Pik3r1, Prkd2, Prkdc, Ptp4a1, Ptprf, Rbl2, Rbm25, Rbm5, Rnf113a2, Rnf144b, Rnf39, Sfpq, Slc40a1, Smg1, Tbce, Tbl1xr1, Tet2, Tfdp2, Tnfrsf12a, Trp53inp1, Trpm7, Ttll7, Uba1, Ube2b, Ube2i, Ube2r2, Ube3a, Ufd1, Usp47, Xab2, Ybx3, Zfp110, Zwint (PMID 25896364)
- Abca8b, Acad9, Acot10, Acot9, Agxt, Anxa10, Ass1, Atp5if1, Bak1, Bcl2l10, Bcl3, Bid, Bnip3l, Bok, Casp1, Casp12, Casp4, Casp8, Cfap91, Cox15, Cox17, Cox6b1, Cox6b2, Cox7b2, Cox8c, Cpt1a, Cpt1c, Csl, Cstad, Cyct, Cyp11a1, Cyp2c23, Cyp2c67, Cyp2e1, Dap, Dapl1, Daxx, Dffa, Faf1, Gimap3, Gstm3, Hsd3b6, Lcat, Pdcd1, Pla2g4a, Prelid1, Ropn1, Spata19, Star, Tspo, Tuba1a, Uqcrh (PMID 26873546)
- Abca1, Ak3, Aldh1a1, Apoe, C3, Ccl2, Ccng1, Clu, Col15a1, Col18a1, Col1a1, Col1a2, Col3a1, Col4a1, Col4a2, Col6a1, Col6a3, Col8a1, Cp, Ctss, Cyp2d26, Cyp4a10, Dcn, Eng, Fbln1, Fn1, Folh1, Gas6, Gc, Ghr, Gldc, Gsn, Hao2, Kctd12, Lcn2, Ly6e, Lyz2, Mmp12, Papss2, Plac8, Ren1, S100a6, Sparc, Spp1, Tgfb1, Tgtp2, Thbs1, Tnc, Vcam1 (PMID 15033991)
- Aadat, Anxa2, Azin1, Ddit3, Dnaja2, Egf, Fabp4, Fga, Ftl1, Hint1, Hsd17b4, Hsd3b4, Hsp90ab1, Idh3b, Nqo1, Oat, Pgam2, Ptpmt1, Rbp4, Saa3, Slc25a26, Sod1, Timp2, Timp3, Ubc, Vim (PMID 22016648)
- Atg10, Atg12, Atg16l1, Atg16l2, Atg3, Atg4a, Atg4d, Atg7, Atg9b, Ctsd, Dapk1, Dram2, Gaa, Gabarap, Gabarapl2, Hgs, Irgm1, Lamp1, Map1lc3a, Map1lc3b, Prkaa1, Snca, Tnfsf10 (PMID 38324556)
- Apod, Chil3, Clca1, Cyp1b1, Dbp, Fam107a, Fos, Gstt2, Igfbp3, Lox, Map3k6, Mff, Nfe2l2, Nr4a1, Serpina3n, Serpine1, Slc10a6, Sorbs1, Ucp3, Zbtb16 (PMID 21040762)
- Abra, Ankrd1, Bpifa1, Btg2, Cfd, Csrnp1, Fth1, Gpx3, Gstm1, Jun, Mt1, Myom2, Ndufa13, Pdk4, Perp, Serinc3, Sik1, Sqstm1, Tnfrsf10b (PMID 16243910)
- Ahsg, Ccdc192, Cebpd, Clec4d, Cngb1, Cxcl13, Drc11, Maff, Mir465, Ms4a8a, Mt2, Ngp, Retnlg, Rps8, S100a8, Scgb3a1, Stfa2, Stfa2l1, Timp1 (PMID 28608983)
- Cldn5, Exoc4, Flt1, Kng1, Man2c1, Mprip, Nedd9, Osmr, Pde4b, Prkab1, Rdh9, Rhoj, Rps27l, Rsad2, Sin3a, Tnfaip2, Zfp277 (PMID 19277126)
- Abcc1, Brca2, Ccn2, Cyp1a1, Ercc1, Mgmt, Mpg, Tap1, Top2a, Wee1, Xpa, Xrcc3 (PMID 22712078)
- Acadl, Ifit1, Ifit2, Ifit3, Irf7, Nr1d1, Oas1a, Oasl1, Ppara, Tlr13, Uqcrq (PMID 31768571)
- Ccl20, Hes1, Hey1, Hey2, Hipk2, Icam1, Mmp7, Snai1 (PMID 28318631)
- Dsc2, Gpm6a, Myl7, Ppbp, Pum2, Rbm3, Spsb1 (PMID 17888722)
- Axl, Cav1, Cdk5, Csk, Prep (PMID 22008532)
- Prdx1, Prdx2, Prdx3, Prdx5, Prdx6 (PMID 21463615)
- Becn1, Bnip3, Ctsb, Ctsl (PMID 19001878)
- Casp3, Casp9, Xdh (PMID 19286953)
- Cdkn2a, Fasl, Trp53 (PMID 34713381)
- Mfn2, Mmp3, Ppargc1a (PMID 28710503)
- Myh7, Nppa, Tubb5 (PMID 10618415)
- Abcb1b, Abcb1a (PMID 15826724)
- Arg2, Pla2g4c (PMID 36587877)
- Bach1, Tfrc (PMID 38573338)
- Bax, Mdm2 (PMID 14766674)
- Bbc3, Pmaip1 (PMID 16018998)
- Bdkrb1, Bdkrb2 (PMID 37409694)
- Bscl2, Srxn1 (PMID 22003191)
- Cat, Gpx1 (PMID 21920376)
- H19, Sox9 (PMID 32579217)
- Il1b, Il6 (PMID 18523641)
- Mmp2, Mmp9 (PMID 16455267)
- Psmb8, Psmb9 (PMID 27155237)
- Acsl4 (PMID 38984448)
- Bcl2 (PMID 15505089)
- Bcl2l1 (PMID 15485691)
- Cdkn1a (PMID 16013437)
- Cxcl9 (PMID 32068018)
- Cybb (PMID 34296331)
- Edn1 (PMID 17974986)
- Ephx1 (PMID 21382384)
- Fas (PMID 15652759)
- Foxo1 (PMID 28329872)
- Hmox1 (PMID 15504458)
- Hspb1 (PMID 20363884)
- Mir34a (PMID 25448438)
- Nos2 (PMID 12490132)
- Nox1 (PMID 24072175)
- Nppb (PMID 16770644)
- Otud7b (PMID 36639017)
- S100a9 (PMID 36100043)
- STK17A (PMID 21489989)
- Taf1 (PMID 15124910)
- Tcap (PMID 20856801)
- Tnf (PMID 12698271)
- Tnfrsf1a (PMID 21097524)
- Vcan (PMID 19073829)
- Vegfa (PMID 19714248)

Doxorubicin results in increased expression of protein:
- Ccl1, Ccl11, Ccl12, Ccl3, Ccl4, Ccl5, Csf1, Csf2, Csf3, Cxcl1, Cxcl10, Cxcl11, Cxcl12, Cxcl13, Cxcl2, Cxcl9, Icam1, Il10, Il13, Il16, Il17a, IL1RA, Il27, Il3, Il5, Il7 (PMID 38943348)
- Acadl, Actc1, Atp5f1b, Atp5pd, Cox4i1, Cryab, Fabp3, Got1, Idh3a, Mb, Mybpc3, Myl2, Myl3, Myoz2, Pkm, Prdx3, Pygm, Uqcrc1 (PMID 21251210)
- Eda2r, Igfbp1, Il18bp, Lgmn, Masp1, Notch1, Slc25a18, Vwf, Wif1 (PMID 30517846)
- Coro1a, Igha, Igtp, Lyrm7, Myl7, Plek, Thbs1, Tubb1 (PMID 38244039)
- Cat, Prdx1, Prdx2, Prdx5, Prdx6, Sod1 (PMID 21463615)
- Ccl2, Cd86, Hmgb1, Tlr4 (PMID 32068018)
- Col1a1, Cyba, Ncf1, Ncf2 (PMID 36764612)
- Srl, Tufm, Uqcrb, Vim (PMID 16144979)
- Acsl4, Cyld, Spata2 (PMID 36195186)
- Bax, Bnip1, Hmox1 (PMID 12714334)
- Ckm, Il2, Tnni3 (PMID 16242529)
- Cybb, Nox1, Nox4 (PMID 31158416)
- Kcnq1, Mettl4, Tfrc (PMID 34648132)
- Acta2, Cdkn1a (PMID 21920376)
- Ankrd1, Myh7 (PMID 19429816)
- Atg5, Otud7b (PMID 36639017)
- Bcl2, Nppb (PMID 36805482)
- Casp3, Cxcl15 (PMID 30734460)
- Casp8, Casp9 (PMID 32289291)
- Ep300, Usp7 (PMID 25665036)
- Fbxo32, Trim63 (PMID 23639627)
- Fn1, Hipk2 (PMID 28318631)
- Fth1, FTL (PMID 16770644)
- Gclc, Gclm (PMID 26822305)
- Hamp, Il1a (PMID 35667395)
- Hif1a, Vegfa (PMID 17531194)
- Hspb2, Ppp1ca (PMID 18948619)
- Ifng, Tnf (PMID 12698271)
- Il1b, Il6 (PMID 15505089)
- Map3k5, Trp53 (PMID 25896364)
- Nppa, Ucp3 (PMID 23695218)
- S100a8, S100a9 (PMID 36100043)
- Xrcc5, Xrcc6 (PMID 24812279)
- Abcb1a (PMID 30482226)
- Bach1 (PMID 38573338)
- Bad (PMID 17673183)
- Bak1 (PMID 34713381)
- Becn1 (PMID 19001878)
- Calr (PMID 36807623)
- Ccn2 (PMID 36227756)
- Ccnd1 (PMID 34605108)
- Col4a1 (PMID 29064158)
- Ctnnb1 (PMID 20237062)
- Edn1 (PMID 17974986)
- Fabp4 (PMID 37409694)
- Fas (PMID 15652759)
- Gpt (PMID 36811345)
- Grk2 (PMID 39914624)
- H2ax (PMID 17875725)
- Keap1 (PMID 29775573)
- Malt1 (PMID 39089415)
- Map1lc3b (PMID 38324556)
- Mmp9 (PMID 37030624)
- Nos2 (PMID 10871338)
- Parp1 (PMID 20144634)
- Pdk4 (PMID 26450947)
- Ptgs2 (PMID 16449733)
- Rela (PMID 24586632)
- Sgk1 (PMID 18768591)
- Sirt1 (PMID 31768571)
- Sod2 (PMID 19286953)
- Sqstm1 (PMID 34296331)
- Tgfb1 (PMID 15138873)
- Tnfrsf1a (PMID 21097524)
- Tnnt2 (PMID 10815931)
- Trp53 (PMID 15458769)

Doxorubicin results in decreased expression of protein:
- Acta1, Apoa2, Apoc1, Golga3, Hp, Hpx, Ighg1, Ighg2b, Ighg2c, Ighg3, Ighm, Ighv1-31, Ighv1-47, Ighv1-82, Igkc, Igkv6-13, Mup11, Orm1, Serpina3k, Srpk2 (PMID 38244039)
- Afp, Aldh4a1, Atp5f1d, Ba2, Fga, Fhl2, Fth1, Prdx5, Pygb, Suclg2, Ywhaz (PMID 21251210)
- Acaa2, Acadm, Atp5f1a, Atp5pf, Hadh, Idh3a, Ndufs4, Pcca, Vdac1 (PMID 26873546)
- Acadl, Acadvl, Aco2, Aldoart1, Atp5pd, Cox5a, Nme2, Tnnt2, Tpm1 (PMID 16144979)
- Atp5f1b, Atp5f1c, Etfdh, Hadhb, Immt, Phb2, Slc25a11, Sucla2 (PMID 34246718)
- Ccdc80, Cfi, Chst15, Dpt, Fstl3, Igf2r, Igfbp5 (PMID 30517846)
- Hc, Il2, Il23a, Sirt3, Sirt5 (PMID 38943348)
- Hax1, Il10, Mrc1, Tgfb1 (PMID 32068018)
- Psmb10, Psmb8, Psmb9, Psme1 (PMID 25896364)
- Aplnr, Ryr2, Tgfb2 (PMID 36227756)
- Fbxo32, Map1lc3b, Ppargc1a (PMID 40035845)
- Gata4, Met, Myh6 (PMID 16109756)
- Gpx4, Hmox1, Sod2 (PMID 18037988)
- Ambra1, Pink1 (PMID 39725191)
- Becn1, Lamp2 (PMID 34296331)
- Birc5, Ceacam20 (PMID 34605108)
- Cat, Sirt6 (PMID 34713381)
- Cd34, Vegfa (PMID 36925030)
- Clu, Egr1 (PMID 12714334)
- Des, Epor (PMID 16449733)
- Gstp1, Nqo1 (PMID 29775573)
- Hk2, Ndufb8 (PMID 29653124)
- Hoxa3, Hoxb3 (PMID 18351244)
- Nfe2l2, Ucp2 (PMID 29061315)
- Slc11a2, Slc7a11 (PMID 35667395)
- Tnnc1, Tnni3 (PMID 19801490)
- Adh1 (PMID 39914624)
- Atp2a2 (PMID 23695218)
- Bag2 (PMID 39442788)
- Bcl2 (PMID 15811867)
- Bcl2l1 (PMID 17673183)
- Bmi1 (PMID 24902966)
- mt-Co2 (PMID 17519947)
- Csf3r (PMID 17334414)
- CYP2J2 (PMID 19429816)
- Ep300 (PMID 14975762)
- Fas (PMID 16505099)
- Fndc5 (PMID 37499777)
- Gclm (PMID 38573338)
- Gpx1 (PMID 21463615)
- Hspb6 (PMID 18948619)
- Il6 (PMID 12698271)
- Map4 (PMID 12006519)
- Mir7-1 (PMID 34648132)
- Ncoa4 (PMID 38984448)
- Nos3 (PMID 37409694)
- Nphs2 (PMID 29064158)
- Nr1h4 (PMID 37867446)
- Pdpk1 (PMID 19429709)
- Pparg (PMID 39922518)
- Prkn (PMID 32434049)
- Rab10 (PMID 36309171)
- Sirt1 (PMID 36811345)
- Sirt4 (PMID 35134463)
- Sod1 (PMID 16013437)
- Sod3 (PMID 26822305)
- Sqstm1 (PMID 36195186)
- Tfrc (PMID 16770644)
- Vcan (PMID 19073829)

Doxorubicin affects the expression of mRNA:
- Bgn, Ccn2, Cldn4, Ddit3, Egr2, Gpr137b, Klf10, Lox, Mep1b, Rest, Tagln, Thbd (PMID 15033991)
- Bax, Bbc3, Bpgm, Mdm2, Pdk4 (PMID 29653124)
- Acad10, Ndufaf1, Ndufs3 (PMID 26873546)
- Aplnr, Casp12 (PMID 36227756)
- Rasa1, Rasa2 (PMID 17367762)
- Bcl2l1 (PMID 16439991)
- Prmt7 (PMID 15699352)
- Txnip (PMID 16243910)

Doxorubicin results in increased phosphorylation of protein:
- Cdk1, Cdk2, Myt1 (PMID 15861398)
- Egfr, Map2k1, Map2k2 (PMID 17974986)
- Mlkl, Ripk1, Ripk3 (PMID 36764612)
- Atr, Chek2 (PMID 22242153)
- Jak2, Src (PMID 34605108)
- Mapk1, Mapk3 (PMID 12884365)
- Mtor, Ulk1 (PMID 34296331)
- Rela, Smad2 (PMID 38943348)
- Akt1 (PMID 17531194)
- Foxo1 (PMID 32075913)
- H2ax (PMID 22712078)
- Mapk8 (PMID 39922518)
- Smad3 (PMID 28318631)
- Stat3 (PMID 24812279)

Doxorubicin results in increased activity of protein:
- Alpl, Ckm, Got1 (PMID 38327044)
- CKMB, Ldha, Tnni3 (PMID 19577608)
- Casp8, Casp9 (PMID 16018998)
- C3 (PMID 16951374)
- Casp12 (PMID 20656019)
- Casp3 (PMID 12714334)
- Casp7 (PMID 27155237)
- Cat (PMID 11530832)
- Ces1g (PMID 38364893)
- Cs (PMID 40035845)
- Gpt (PMID 25680506)
- Gpx1 (PMID 21920376)
- Naglu (PMID 2981696)
- Parp1 (PMID 19286953)
- Rela (PMID 15505089)
- Smpd1 (PMID 17520194)
- Trp53 (PMID 12006519)

Doxorubicin affects the expression of protein:
- Bmp4, Tcf7l2, Tff3 (PMID 17415656)
- Ccl17, Trem1 (PMID 38943348)
- Nme2, Serpina1c (PMID 21251210)
- Hp (PMID 38244039)
- Hspd1 (PMID 18948619)
- Ifng (PMID 17634555)
- Sqstm1 (PMID 35134463)

Doxorubicin results in decreased activity of protein:
- Cat (PMID 24799355)
- Cs (PMID 34246718)
- Gata4 (PMID 18037988)
- Gpx1 (PMID 9242351)
- Gsr (PMID 24491677)
- Ireb2 (PMID 16770644)
- Parp1 (PMID 20656019)
- Sirt1 (PMID 25665036)
- Sod1 (PMID 36309171)
- Sod2 (PMID 37499777)

Doxorubicin results in increased secretion of protein:
- Il1b, Il6, Ldha, Tnf (PMID 37257577)
- CKMB, Nppb (PMID 39914624)
- Cycs (PMID 37453608)
- Gpt (PMID 38364893)
- Tnnt2 (PMID 17382496)

Doxorubicin results in increased ubiquitination of protein:
- Actn2, Atp5f1b, Ckmt2, Des, Gapdh, Sdha, Uqcrc1 (PMID 40035845)
- Nfe2l2 (PMID 39089415)

Doxorubicin results in decreased phosphorylation of protein:
- Akt1, Bad, Gsk3b (PMID 18037988)
- Mapk1, Mapk3 (PMID 16109756)
- Foxo3 (PMID 36572231)
- Mtor (PMID 26450947)

Doxorubicin affects the localization of protein:
- Calr (PMID 17187072)
- Cycs (PMID 19767621)
- Des (PMID 15811867)
- Diablo (PMID 38327044)
- Pdia3 (PMID 39097071)
- Tnfrsf1a (PMID 21097524)
- Trp53 (PMID 20955365)

Doxorubicin results in increased expression of protein modified form:
- Casp3, Casp9, Nfkbia (PMID 32068018)
- H2ax (PMID 28710503)
- Rela (PMID 28318631)
- Trp53 (PMID 34713381)

Doxorubicin results in increased cleavage of protein:
- Casp3 (PMID 17673183)
- Casp7 (PMID 38943348)
- Casp9 (PMID 38327044)
- Parp1 (PMID 10704466)
- Rab10 (PMID 36309171)

Doxorubicin results in decreased acetylation of protein:
- Acss1, Bmal1 (PMID 31768571)

Doxorubicin results in increased acetylation of protein:
- Foxo1 (PMID 25665036)
- Trp53 (PMID 34713381)

Doxorubicin results in decreased ubiquitination of protein:
- Hadhb, Idh3a (PMID 40035845)

Doxorubicin results in increased expression of protein alternative form:
- Cebpb (PMID 30482226)

Doxorubicin results in decreased expression of protein modified form:
- Fndc5 (PMID 37499777)

Doxorubicin results in increased degradation of protein:
- Fth1 (PMID 38984448)

Doxorubicin results in decreased expression of mRNA alternative form:
- Ivns1abp (PMID 16952015)

Doxorubicin results in increased lipidation of protein:
- Map1lc3b (PMID 35134463)

Doxorubicin affects the expression of:
- P2rx7 (PMID 17402594)

Doxorubicin results in increased phosphorylation of mRNA:
- Pdha1 (PMID 29653124)

Doxorubicin results in increased susceptibility to protein:
- Tnf (PMID 21097524)

Interactions in context:
- [Doxorubicin co-treated with polyisohexylcyanoacrylate] results in increased expression of ABCB1 mRNA (PMID 15826724)
- [Verapamil results in decreased expression of ABCB1] promotes the reaction [Doxorubicin results in increased activity of CASP3 protein] (PMID 15861398)
- [Verapamil results in decreased expression of ABCB1] promotes the reaction [Doxorubicin results in increased activity of CASP7 protein] (PMID 15861398)
- zinc chloride inhibits the reaction [Doxorubicin results in increased expression of ABCB1 mRNA] (PMID 19714248)
- ABCB1A gene mutant form results in increased susceptibility to Doxorubicin (PMID 29462422)
- ABCB1A protein affects the transport of Doxorubicin (PMID 16611851)
- ABCB1A protein results in increased export of Doxorubicin (PMID 17517470)
- ABCB1A protein results in increased secretion of Doxorubicin (PMID 15778272)
- [Doxorubicin co-treated with polyisohexylcyanoacrylate] results in increased expression of ABCB1A mRNA (PMID 15826724)
- Doxorubicin promotes the reaction [CEBPB protein alternative form promotes the reaction [[Chloroquine co-treated with Bortezomib] results in decreased expression of ABCB1A protein]] (PMID 30482226)
- Lipopolysaccharides affects the reaction [ABCB1A protein results in increased secretion of Doxorubicin] (PMID 15778272)
- ABCB1B gene mutant form results in increased susceptibility to Doxorubicin (PMID 29462422)
